Regulon: AT1G20910 regulon
Species: Arabidopsis thaliana
Database: AGRIS AtRegNet
Regulator gene: ARID/BRIGHT DNA-binding domain-containing protein

Targets (5):
- C4H (AT2G30490), cinnamate-4-hydroxylase: direct, Taylor-Teeples et al. 2014, PMID 25533953
- CYP98A3 (AT2G40890), cytochrome P450, family 98, subfamily A, polypeptide 3: direct, PMID 25533953
- AT4G35160, O-methyltransferase family protein: direct, Taylor-Teeples et al. 2014, PMID 25533953
- IRX6 (AT5G15630), COBRA-like extracellular glycosyl-phosphatidyl inositol-anchored protein family: direct, Taylor-Teeples et al. 2014, PMID 25533953
- HCT (AT5G48930), hydroxycinnamoyl-CoA shikimate/quinate hydroxycinnamoyl transferase: direct, Taylor-Teeples et al. 2014, PMID 25533953
